Curated lipid reactions of one Mus musculus enzyme (SwissLipids):

1. 1 FMNH2 + 1 O2 + 1 (5Z,8Z,11Z,14Z)-eicosatetraenoate => 1 H+ + 1 16(R)-hydroxy-(5Z,8Z,11Z,14Z)-eicosatetraenoate + 1 H2O + 1 FMN (RHEA:53309)
2. 1 FMNH2 + 1 O2 + 1 (5Z,8Z,11Z,14Z)-eicosatetraenoate => 1 FMN + 1 H2O + 1 16(S)-hydroxy-(5Z,8Z,11Z,14Z)-eicosatetraenoate + 1 H+ (RHEA:53313)
3. O2 + reduced-[NADPH--hemoprotein reductase] + (5Z,8Z,11Z,14Z)-eicosatetraenoate => (14R,15S)-epoxy-(5Z,8Z,11Z)-eicosatrienoate + oxidized-[NADPH--hemoprotein reductase] + H2O + H+ (RHEA:49861)
4. (5Z,8Z,11Z,14Z)-eicosatetraenoate + reduced-[NADPH--hemoprotein reductase] + O2 => (14S,15R)-epoxy-(5Z,8Z,11Z)-eicosatrienoate + oxidized-[NADPH--hemoprotein reductase] + H+ + H2O (RHEA:49857)

Together, these records describe Cyp2c40 (Cytochrome P450 2C40, P56657), Mus musculus.